Text mining of the figure suggests these Homo sapiens genes: CR1L, CBL, FAS, POC1A, FOXO1, INS, INSR, TSC2, RHEB, BAD, MTOR, EIF4E, GRB2

Caption: Proteome coverage of the KEGG ‘Insulin Signaling’ pathway. Proteins marked by stars and circles indicate identification by two or more unique peptides or a single unique peptide, respectively. Symbols are colored to indicate direction of observed abundance change (15 mM versus 5 mM) after 24 h of incubation based upon significance by the G-test statistic: red (up-regulation), green (down-regulation), or white (no change).
Paper: DISCOVERY OF NOVEL GLUCOSE-REGULATED PROTEINS IN ISOLATED HUMAN PANCREATIC ISLETS USING LC-MS/MS-BASED PROTEOMICS. Alexandra C. Schrimpe-Rutledge, et al. J Proteome Res. ;11(7):3520-3532. PMC3391329, F3
Pathway figure: Proteome coverage of the KEGG ‘Insulin Signaling’ pathway
